Curated chemical-gene interactions, Comparative Toxicogenomics Database
Organism: Cricetulus griseus

Effects on cell and tissue processes:
- [Camptothecin affects regulation of glycolytic process] which results in increased abundance of the compound, in CHO Cells (PMID 9727944)
- [Ceramides affects regulation of glycolytic process] which results in increased abundance of the compound, in CHO Cells (PMID 9727944)
- [chelerythrine affects regulation of glycolytic process] which results in increased abundance of the compound, in CHO Cells (PMID 9727944)
- [Etoposide affects regulation of glycolytic process] which results in increased abundance of the compound, in CHO Cells (PMID 9727944)
- [Farnesol affects regulation of glycolytic process] which results in increased abundance of the compound, in CHO Cells (PMID 9727944)
- [geranylgeraniol affects regulation of glycolytic process] which results in increased abundance of the compound, in CHO Cells (PMID 9727944)
- [miltefosine affects regulation of glycolytic process] which results in increased abundance of the compound, in CHO Cells (PMID 9727944)

Compound: fructose-1,6-diphosphate (MeSH C029063)
